1,2-diacyl-sn-glycero-3-phosphocholine

SwissLipids class SLM:000000261.
Abbreviation: PC
Synonyms: Phosphatidylcholine
Parent class: 1,2-diacylglycero-3-phosphocholine
Formula: C10H18NO8PR2
SMILES: C[N+](C)(C)CCOP([O-])(=O)OC[C@@H](COC([*])=O)OC([*])=O
ChEBI: CHEBI:57643
Lipid structures in the class: 7076
PMIDs: 10848624, 12055623, 14685263, 14976195, 15044461, 15588229, 16478722, 17237796, 17401110, 17449912, 17982138, 18037386, 1847919, 18629440, 19000777, 19014349, 19454763, 20332109, 20727985, 20736081, 21614002, 22822086, 23532839, 24097981, 2445736, 7654206, 7654777, 7912658, 8530346, 8576189, 8618862, 8757862, 8898203, 9132017

1-acyl-sn-glycerol + 1,2-diacyl-sn-glycero-3-phosphocholine => 1-acyl-sn-glycero-3-phosphocholine + 1,2-diacyl-sn-glycerol (RHEA:32860), catalysed by LRO1 (Saccharomyces cerevisiae S288c)
1-acyl-sn-glycero-3-phosphocholine + Fatty acyl-CoA => CoA + 1,2-diacyl-sn-glycero-3-phosphocholine (RHEA:12938), catalysed by TAZ1 (Saccharomyces cerevisiae S288c)
H2O + 1,2-diacyl-sn-glycero-3-phosphocholine => choline + H+ + 1,2-diacyl-sn-glycero-3-phosphate (RHEA:14446), catalysed by SPO14 (Saccharomyces cerevisiae S288c)
2 H2O + 1,2-diacyl-sn-glycero-3-phosphocholine => 2 a carboxylate + 2 H+ + choline alfoscerate (RHEA:32908), catalysed by NTE1 (Saccharomyces cerevisiae S288c)
S-adenosyl-L-methionine + 1,2-diacyl-sn-glycero-3-phospho-N,N-dimethylethanolamine => 1,2-diacyl-sn-glycero-3-phosphocholine + H+ + S-adenosyl-L-homocysteine (RHEA:32740), catalysed by OPI3 (Saccharomyces cerevisiae S288c)
1,2-diacyl-sn-glycero-3-phosphocholine + Ceramide (iso-d17:1(4E)) => 1,2-diacyl-sn-glycerol + Sphingomyelin (iso-d17:1(4E)) (RHEA:34608), catalysed by sms-2 (Caenorhabditis elegans), sms-1 (Caenorhabditis elegans)
Ceramide (d18:1(4E)) + 1,2-diacyl-sn-glycero-3-phosphocholine => 1,2-diacyl-sn-glycerol + Sphingomyelin (d18:1(4E)) (RHEA:18766), catalysed by SGMS1 (Homo sapiens), SGMS2 (Homo sapiens)
1,2-diacyl-sn-glycero-3-phosphocholine + N-(hexadecanoyl)-4-hydroxysphinganine => N-(hexadecanoyl)-4-hydroxysphinganine-1-phosphocholine + 1,2-diacyl-sn-glycerol (RHEA:42141), catalysed by SGMS1 (Homo sapiens), SGMS2 (Homo sapiens)
1,2-diacyl-sn-glycero-3-phosphocholine + N-(hexadecanoyl)-sphinganine => 1,2-diacyl-sn-glycerol + N-(hexadecanoyl)-sphinganine-1-phosphocholine (RHEA:41797), catalysed by SGMS1 (Homo sapiens), SGMS2 (Homo sapiens)
ATP + 1,2-diacyl-sn-glycero-3-phosphocholine + H2O => H+ + phosphate + 1,2-diacyl-sn-glycero-3-phosphocholine + ADP (RHEA:38584), catalysed by ABCA1 (Homo sapiens), ABCA7 (Homo sapiens), Abcb4 (Mus musculus), ABCB4 (Homo sapiens), ABCB1 (Homo sapiens), Abcb1a (Mus musculus)
1,2-diacyl-sn-glycero-3-phosphocholine => 1,2-diacyl-sn-glycero-3-phosphocholine (RHEA:38572), catalysed by PLSCR1 (Homo sapiens), Pltp (Mus musculus), PLTP (Homo sapiens), YM9582.04 (Saccharomyces cerevisiae S288c), PITPNA (Homo sapiens), PITPNB (Homo sapiens), PITPNA (Bos taurus), PITPNB (Bos taurus), MTTP (Homo sapiens), Mtp (Drosophila melanogaster)
1,2-diacyl-sn-glycero-3-phosphocholine <= 1,2-diacyl-sn-glycero-3-phosphocholine (RHEA:38573), catalysed by Ano6 (Mus musculus), Ano4 (Mus musculus), Ano7 (Mus musculus), Ano9 (Mus musculus), Ano3 (Mus musculus)
1 1,2-diacyl-sn-glycero-3-phosphocholine + 1 ethanol => 1 1,2-diacyl-sn-glycero-3-phosphoethanol + 1 choline (RHEA:44869), catalysed by PLD1 (Homo sapiens)
1,2-diacyl-sn-glycero-3-phosphocholine + L-serine => 1,2-diacyl-sn-glycero-3-phospho-L-serine + choline (RHEA:45089), catalysed by PTDSS1 (Homo sapiens)
1 1,2-diacyl-sn-glycero-3-phosphocholine + 1 1,2-diacyl-sn-glycero-3-phosphoethanolamine => 1 1-acyl-sn-glycero-3-phosphocholine + 1 H+ + 1 N-acyl-1,2-diacyl-sn-glycero-3-phosphoethanolamine (RHEA:45193), catalysed by HRASLS5 (Homo sapiens), Hrasls5 (Mus musculus)
1 1,2-diacyl-sn-glycero-3-phosphoethanolamine + 1 1,2-diacyl-sn-glycero-3-phosphocholine => 1 H+ + 1 2-acyl-sn-glycero-3-phosphocholine + 1 N-acyl-1,2-diacyl-sn-glycero-3-phosphoethanolamine (RHEA:45189), catalysed by HRASLS5 (Homo sapiens), Hrasls5 (Mus musculus)
H2O + 1,2-diacyl-sn-glycero-3-phosphocholine => choline phosphate + H+ + 1,2-diacyl-sn-glycerol (RHEA:10605), catalysed by plcA (Mycobacterium tuberculosis H37Rv), plcB (Mycobacterium tuberculosis H37Rv), plcC (Mycobacterium tuberculosis H37Rv), plcD (Mycobacterium tuberculosis H37Rv)
1,2-diacyl-sn-glycero-3-phosphocholine + H2O => H+ + Fatty acids + acyl-sn-glycero-3-phosphocholine (RHEA:44665), catalysed by PNLIPRP2 (Homo sapiens)
H2O + 1,2-diacyl-sn-glycero-3-phosphocholine => H+ + 1-acyl-sn-glycero-3-phosphocholine + Fatty acids (RHEA:15802), catalysed by PLA2G1B (Sus scrofa)
Proteins acting on it or on its members in Saccharomyces cerevisiae (strain ATCC 204508 / S288c) (Baker's yeast): LRO1 (Phospholipid:diacylglycerol acyltransferase), TAZ1 (Tafazzin), SPO14 (Phospholipase D1), NTE1 (Lysophospholipase NTE1), OPI3 (Phosphatidyl-N-methylethanolamine N-methyltransferase), SEC14 (SEC14 cytosolic factor)
Proteins acting on it or on its members in Caenorhabditis elegans: sms-2 (Phosphatidylcholine:ceramide cholinephosphotransferase 2), sms-1 (Phosphatidylcholine:ceramide cholinephosphotransferase 1)
Proteins acting on it or on its members in Homo sapiens (Human): SGMS1 (Phosphatidylcholine:ceramide cholinephosphotransferase 1), SGMS2 (Phosphatidylcholine:ceramide cholinephosphotransferase 2), ABCA1 (Phospholipid-transporting ATPase ABCA1), ABCA7 (Phospholipid-transporting ATPase ABCA7), PLSCR1 (Phospholipid scramblase 1), ABCB4 (Phosphatidylcholine translocator ABCB4), ABCB1 (ATP-dependent translocase ABCB1), PLD1 (Phospholipase D1), PTDSS1 (Phosphatidylserine synthase 1), PLAAT5 (Phospholipase A and acyltransferase 5), PLTP (Phospholipid transfer protein), PNLIPRP2 (Pancreatic lipase-related protein 2), PITPNA (Phosphatidylinositol transfer protein alpha isoform), PITPNB (Phosphatidylinositol transfer protein beta isoform), MTTP (Microsomal triglyceride transfer protein large subunit)
Proteins acting on it or on its members in Mus musculus (Mouse): Ano6 (Anoctamin-6), Ano4 (Anoctamin-4), Ano7 (Anoctamin-7), Ano9 (Anoctamin-9), Abcb4 (Phosphatidylcholine translocator ABCB4), Ano3 (Anoctamin-3), Pltp (Phospholipid transfer protein), Plaat5 (Phospholipase A and acyltransferase 5), Abcb1a (ATP-dependent translocase ABCB1)
Proteins acting on it or on its members in Mycobacterium tuberculosis (strain ATCC 25618 / H37Rv): plcA (Phospholipase C A), plcB (Phospholipase C B), plcC (Phospholipase C C), plcD (Phospholipase C D)
Proteins acting on it or on its members in Sus scrofa (Pig): PLA2G1B (Phospholipase A2, major isoenzyme)
Proteins acting on it or on its members in Bos taurus (Bovine): PITPNA (Phosphatidylinositol transfer protein alpha isoform), PITPNB (Phosphatidylinositol transfer protein beta isoform)
Proteins acting on it or on its members in Drosophila melanogaster (Fruit fly): Mtp (Microsomal triacylglycerol transfer protein)